Organism: Homo sapiens
Source: DIANA-TarBase

Experimentally supported targets (38):
- ADM (adrenomedullin)
- BACH1 (BTB domain and CNC homolog 1)
- BCAT1 (branched chain amino acid transaminase 1)
- BRD10 (bromodomain containing 10)
- BTG3 (BTG anti-proliferation factor 3)
- CDK6 (cyclin dependent kinase 6)
- COPS3 (COP9 signalosome subunit 3)
- CPEB3 (cytoplasmic polyadenylation element binding protein 3)
- DPYSL2 (dihydropyrimidinase like 2)
- ETF1 (eukaryotic translation termination factor 1)
- FSTL1 (follistatin like 1)
- IGIP (IgA inducing protein)
- KARS1 (lysyl-tRNA synthetase 1)
- LRRC58 (leucine rich repeat containing 58)
- MAPK14 (mitogen-activated protein kinase 14)
- MARCKS (myristoylated alanine rich protein kinase C substrate)
- MDM2 (MDM2 proto-oncogene)
- MOCOS (molybdenum cofactor sulfurase)
- NAP1L1 (nucleosome assembly protein 1 like 1)
- PAFAH1B1 (platelet activating factor acetylhydrolase 1b regulatory subunit 1)
- PICALM (phosphatidylinositol binding clathrin assembly protein)
- POLR2A (RNA polymerase II subunit A)
- PPP6R3 (protein phosphatase 6 regulatory subunit 3)
- PRPF8 (pre-mRNA processing factor 8)
- PTP4A2 (protein tyrosine phosphatase 4A2)
- RNF146 (ring finger protein 146)
- RPS4X (ribosomal protein S4 X-linked)
- SEC61A1 (SEC61 translocon subunit alpha 1)
- SERBP1 (SERPINE1 mRNA binding protein 1)
- SERTAD2 (SERTA domain containing 2)
- SLC31A1 (solute carrier family 31 member 1)
- STARD7 (StAR related lipid transfer domain containing 7)
- TAF7 (TATA-box binding protein associated factor 7)
- UGCG (UDP-glucose ceramide glucosyltransferase)
- UGDH (UDP-glucose 6-dehydrogenase)
- USP9X (ubiquitin specific peptidase 9 X-linked)
- WDR36 (WD repeat domain 36)
- ZNF281 (zinc finger protein 281)

microRNA: hsa-miR-660-5p
